A KEGG ortholog group

Functional classification
- KEGG Orthology (KO) > Not Included in Pathway or Brite > Unclassified: metabolism > Enzymes with EC numbers
- Enzymes > 3. Hydrolases > 3.2  Glycosylases > 3.2.1  Glycosidases, i.e. enzymes that hydrolyse O- and S-glycosyl compounds > 3.2.1.177  this ortholog

This ortholog is alpha-D-xyloside xylohydrolase.
KEGG ortholog K01811
Symbol: xylS, yicI
EC: 3.2.1.177

Genes in model organisms
- Escherichia coli K-12 MG1655: yicI

Cross-references
- COG: COG1501
- CAZy: GH31

References
- Moracci M et al. Identification and molecular characterization of the first alpha -xylosidase from an archaeon. J Biol Chem 275:22082-9 (2000) doi:10.1074/jbc.M910392199
- Okuyama M et al. Overexpression and characterization of two unknown proteins, YicI and YihQ, originated from Escherichia coli. Protein Expr Purif 37:170-9 (2004) doi:10.1016/j.pep.2004.05.008
